Pathway: (R)-pantothenate biosynthesis
Organism: Dehalococcoides mccartyi (strain ATCC BAA-2266 / KCTC 15142 / 195) (Dehalococcoides ethenogenes (strain 195))

Class: Cofactor biosynthesis

Sub-pathway: (R)-pantoate from 3-methyl-2-oxobutanoate
Step 1 of 2: 3-methyl-2-oxobutanoate hydroxymethyltransferase, gene panB (DET0803), UniProt Q3Z8B4, EC 2.1.2.11
  (6R)-5,10-methylene-5,6,7,8-tetrahydrofolate + 3-methyl-2-oxobutanoate + H2O = 2-dehydropantoate + (6S)-5,6,7,8-tetrahydrofolate [RHEA:11824]
  Cofactors: Mg(2+)
  Location: Cytoplasm
  Evidence for the pathway: by sequence model

Sub-pathway: beta-alanine from L-aspartate
Step 1 of 1: Aspartate 1-decarboxylase, gene panD (DET0802), UniProt Q3Z8B5, EC 4.1.1.11
  L-aspartate + H(+) = beta-alanine + CO2 [RHEA:19497]
  Cofactors: pyruvate
  Location: Cytoplasm
  Function: Catalyzes the pyruvoyl-dependent decarboxylation of aspartate to produce beta-alanine.
  Evidence for the pathway: by sequence model

Sub-pathway: (R)-pantothenate from (R)-pantoate and beta-alanine
Step 1 of 1: Pantothenate synthetase, gene panC (DET0804), UniProt Q3Z8B3, EC 6.3.2.1
  (R)-pantoate + beta-alanine + ATP = (R)-pantothenate + AMP + diphosphate + H(+) [RHEA:10912]
  Location: Cytoplasm
  Evidence for the pathway: by sequence model
